Ortholog: glycine/sarcosine/betaine reductase complex component C subunit alpha
KEGG ortholog K21576
Symbol: grdD
EC: 1.21.4.2, 1.21.4.3, 1.21.4.4

[Reactions catalysed]
Acetyl phosphate + Trimethylamine + Thioredoxin disulfide + H2O <=> Betaine + Orthophosphate + Thioredoxin (R07228)

[Pathways]
Glycine, serine and threonine metabolism (map00260)
Metabolic pathways (map01100)

[Functional classification]
KEGG Orthology (KO) > Not Included in Pathway or Brite > Unclassified: metabolism > Enzymes with EC numbers
Enzymes > 1. Oxidoreductases > 1.21  Catalysing the reaction X-H + Y-H = X-Y > 1.21.4  With a disulfide as acceptor > 1.21.4.2  glycine reductase
Enzymes > 1. Oxidoreductases > 1.21  Catalysing the reaction X-H + Y-H = X-Y > 1.21.4  With a disulfide as acceptor > 1.21.4.3  sarcosine reductase
Enzymes > 1. Oxidoreductases > 1.21  Catalysing the reaction X-H + Y-H = X-Y > 1.21.4  With a disulfide as acceptor > 1.21.4.4  betaine reductase

[Cross-references]
GO: 0030699 0033794 0033795

[References]
Schrader T and Andreesen JR. Purification and characterization of protein PC, a component of glycine reductase from Eubacterium acidaminophilum. Eur J Biochem 206:79-85 (1992) PMID:1587286
